Organism: Homo sapiens

Receptors in cell-cell communication lists:
DLG4 (MAGUK scaffold protein DLG4): listed by NicheNet v1; predicted
EPOR (Erythropoietin receptor): listed by Cellinker (via LIANA)
GABRA1 (Gamma-aminobutyric acid receptor subunit alpha-1): listed by NicheNet v1; predicted
GABRA2 (Gamma-aminobutyric acid receptor subunit alpha-2): listed by NicheNet v1; predicted
GABRA3 (Gamma-aminobutyric acid receptor subunit alpha-3): listed by NicheNet v1; predicted
GABRA4 (Gamma-aminobutyric acid receptor subunit alpha-4): listed by NicheNet v1; predicted
GABRA5 (Gamma-aminobutyric acid receptor subunit alpha-5): listed by NicheNet v1; predicted
GABRA6 (Gamma-aminobutyric acid receptor subunit alpha-6): listed by NicheNet v1; predicted
GABRB1 (Gamma-aminobutyric acid receptor subunit beta-1): listed by NicheNet v1; predicted
GABRB2 (Gamma-aminobutyric acid receptor subunit beta-2): listed by NicheNet v1; predicted
GABRB3 (Gamma-aminobutyric acid receptor subunit beta-3): listed by NicheNet v1; predicted
GABRG2 (Gamma-aminobutyric acid receptor subunit gamma-2): listed by NicheNet v1; predicted
GABRG3 (Gamma-aminobutyric acid receptor subunit gamma-3): listed by NicheNet v1; predicted
GABRQ (Gamma-aminobutyric acid receptor subunit theta): listed by NicheNet v1; predicted
NCAM1 (Neural cell adhesion molecule 1): listed by Cellinker (via LIANA)

Ligand: NPTN
Protein name: Neuroplastin